Pathway figure: Multi-Omics and Integrative Approach towards Understanding Salinity Tolerance in Rice: A Review
Paper: Multi-Omics and Integrative Approach towards Understanding Salinity Tolerance in Rice: A Review. Pandiyan Muthuramalingam, et al. Biology (Basel). 2022 Jul;11(7):1022. PMC9312129, F3

Caption: ABA-dependent and -independent pathway in rice under normal and salinity stress conditions. ABA-dependent pathway includes regulatory components (PYR/PYL/RCAR), PP2C, subclass III SnRK2, and four ARBB/ABF transcription factors such as AREB1, AREB2, ARF3, and ARF1 gene expression. ABA-independent pathway includes transcription factors (DREB2A) and stress-related genes. CE—coupling element.
